Regulon: ycnK regulon
Organism: Bacillus subtilis subsp. subtilis str. 168
Source: Abasy Atlas
Regulator gene: BSU03960, transcriptional regulator of copper intake (CutR-Cu(+))

Repressed targets (3):
- ycnJ (BSU03950), copper transport protein YcnJ: weak evidence
- ycnK (BSU03960), DeoR family transcriptional regulator: weak evidence
- ycnI (BSU03940), hypothetical protein: weak evidence
